Signed pathway graph from BioCarta. Organism: Homo sapiens.

- C2 activates or gives rise to (+) C2b 0-0; C2a 0-0
- C2b 0-0 activates or gives rise to (+) C3a 0-0
- C3 activates or gives rise to (+) C3b 0-0; C3a 0-0
- C3a 0-0 activates or gives rise to (+) C5a 0-0
- C4b 0-0 is released or formed from C4
- C5 activates or gives rise to (+) C5b 0-0; C5a 0-0
- C1r/C1r/C1s/C1s is a complex of Ca2+, C1S, C1R
- C1 complex is a complex of C1q, C1r/C1r/C1s/C1s
- C1 complex activates or gives rise to (+) Complement activator/C1 complex
- Complement activator activates or gives rise to (+) Complement activator/C1 complex
- C4a 0-0 is released or formed from Complement activator/C1 complex, C4
- C4a 0-0 activates or gives rise to (+) C2a 0-0
- Mg2+ activates or gives rise to (+) C2a 0-0
- C4b/C2a is a complex of C4b 0-0, C2a 0-0
- C4b/C2a/C3b/C5b/C6 is a complex of C6, C4b/C2a/C3b/C5b
- C5b/C6/C7 is a complex of C7, C4b/C2a/C3b/C5b/C6
- C5b/C6/C7/C8 is a complex of C8, C5b/C6/C7
- C5b/C6/C7/C8a/C8b/C8g/C9/C9/C9 is a complex of C9, C5b/C6/C7/C8
- C5b/C6/C7/C8a/C8b/C8g/C9/C9/C9 promotes (+) cytolysis (process)
- C4b/C2a/C3b is a complex of C3b 0-0, C4b/C2a, C7, C4b/C2a/C3b/C5b/C6
- C4b/C2a/C3b/C5b is a complex of C5b 0-0, C4b/C2a/C3b

Genes (8): C1R, C1S, C2, C3, C5, C6, C7, C9

Pathway: classical complement pathway